Pathway figure: Molecular Modulation of Intestinal Epithelial Barrier: Contribution of Microbiota.
Paper: Molecular Modulation of Intestinal Epithelial Barrier: Contribution of Microbiota. Renu Sharma, et al. J Biomed Biotechnol. 2010;2010:305879. PMC2817557, F1
Possible Homo sapiens genes, matched automatically to the figure's text: MAPK9, MAPK11, CASP14, MAPK8, CASP12, MAPK1, CASP1, CASP4, CASP10, MAPK14, MAPK10, MAPK12, CASP5, CASP9, MAPK3, CASP6, CASP8, MAPK13, CASP3, CASP7, CASP2

Caption: Commensal microbiota, or pathogens, at the mucosal surface create signals, called microbial-associated molecular patterns (MAMPs), to stimulate pattern recognition receptors (PRRs) including toll-like receptors (TLRs), formylated peptide receptors (FPRs), or nucleotide-binding oligomerization domain-like receptors (NODs). Subsequent signaling consists of an intricate and inter-relational pathway, which determines the signaling output based on the initial perception of the triggering organism. Output can be a protective response to commensal microbiota, an inflammatory response to pathogenic organisms, or triggers for apoptosis.
